Fe-coproporphyrin III:S-adenosyl-L-methionine oxidoreductase (decarboxylating)
KEGG reaction R12002

Equation
Fe-coproporphyrin III + 2 S-Adenosyl-L-methionine <=> Heme + 2 CO2 + 2 5'-Deoxyadenosine + 2 L-Methionine

Compounds
CO2 (C00011, CO2)
S-Adenosyl-L-methionine (C00019, C15H22N6O5S)
Heme (C00032, C34H32FeN4O4)
L-Methionine (C00073, C5H11NO2S)
5'-Deoxyadenosine (C05198, C10H13N5O3)
Fe-coproporphyrin III (C21284, C36H36FeN4O8)

Substrate-product pairs
Heme / Fe-coproporphyrin III (RC00884)

Pathways
Porphyrin metabolism (map00860)
Metabolic pathways (map01100)
Biosynthesis of secondary metabolites (map01110)
Biosynthesis of cofactors (map01240)

Modules
Heme biosynthesis, archaea, siroheme => heme (M00847)

Enzymes
AdoMet-dependent heme synthase (EC 1.3.98.6)

Orthologs
AdoMet-dependent heme synthase (ahbD, K22227)
